Target: KRTAP1-4
Organism: Homo sapiens
Identifier: P0C5Y4
Protein name: Keratin-associated protein 1-4

Regulation collected from pathway and interaction resources:
AR (Androgen receptor) regulates transcription of KRTAP1-4 [HTRIdb; PMID 20610535]

Intercellular roles and location: intracellular